AgrA regulon
Staphylococcus carnosus subsp. carnosus TM300, RegPrecise 3

Biological process: Virulence; Quorum sensing
Regulator family: LytTR
Regulator locus tag: Sca_1549
Regulog: AgrA - Staphylococcaceae
Regulator type: Transcription factor
Regulation mode: activator
Size: 5 genes in 1 operons
Method: comparative genomics reconstruction; positions are relative to the first gene's start codon

Regulated operons:
Operon agrB-agrD-agrC-agrC-agrA
  Site: ACAGTTAGG-(12)-ACAGTTGGG at -88 (score 8.5)
  agrB (Sca_1545): quorum sensig autoregualated system, secretory protein for the AgrD export and processing
  agrD (Sca_1546): quorum sensig autoregualated system, signaling peptide
  agrC (Sca_1547): quorum sensig autoregualated system, two-component system sensor kinase, N-terminal domain
  agrC (Sca_1548): quorum sensig autoregualated system, two-component system sensor kinase, C-terminal domain
  agrA (Sca_1549): quorum sensig autoregualated system, response regulator
